A compound

## Properties
Formula: C10H14O2
Exact mass: 166.0994
Mol weight: 166.22

## Reactions
cis-trans-Nepetalactol + NAD+ <=> this compound + NADH + H+ (R12484, EC 1.1.1.419)

## Classification
Lipids > PR  Prenol lipids > PR01 Isoprenoids > PR0102 C10 isoprenoids (monoterpenes) > PR010207 Iridoid, 10-alkyliridoid and secoiridoid monoterpenoids
Phytochemical compounds > Terpenoids > Monoterpenoids (C10) > Iridoids

This compound is Nepetalactone cis-trans-form.
KEGG compound C09791
Also called: (+)-cis,trans-Nepetalactone

## Cross-references
CAS: 21651-62-7
PubChem: 11979
ChEBI: 7518
LIPIDMAPS: LMPR0102070013
KNApSAcK: C00003091 C00010640
J-GLOBAL: J15.869K
